Pathway figure: Schematic diagram showing the major components that control [Ca2+]i in myometrium
Paper: Hormonal signaling and signal pathway crosstalk in the control of myometrial calcium dynamics. Barbara M. Sanborn. Semin Cell Dev Biol. ;18(3):305-314. PMC2000447, F1

Caption: Schematic diagram showing the major components that control [Ca2+]i in myometrium. These include the contractant hormone pathways that stimulate G-protein coupled (GPCR) and tyrosine kinase (TyKR) receptors, G-proteins composed of Gα subunits (Gαq, Gαi and (not shown) Gαh), the associated Gβ and Gγ subunits, phospholipase C β and γ, which convert PIP2 to IP3 and diacylglycerol (DAG). IP3 binds to IP3 receptors (IP3R) in the endoplasmic reticulum (ER), releasing Ca2+ from this intracellular store. Another ER release mechanism involves ryanodine receptors (RyR). Other Ca2+ entry mechanisms include cation channels responsive to stimuli such as IP3R activation, DAG and release of Ca2+ from the ER (SRCE) and voltage-operated Ca2+ channels (VOC). The plasma membrane Ca2+ ATPase (PMCA) and the Na/Ca exchanger (NCX) are responsible for moving Ca2+ out of the cell; the ER Ca2+ ATPase (SERCA) pumps Ca2+ back into the ER. There is also a passive leak of Ca2+ from the ER. Ca2+ has stimulatory effects on the contractile apparatus, resulting in contraction, and also acts as an intracellular signal influencing a number of pathways in the myometrium.
